Cefotiam
Homo sapiens, Comparative Toxicogenomics Database, MeSH D015310

Interactions in context:
- Cefotiam inhibits the reaction [SLC22A6 protein results in increased uptake of p-Aminohippuric Acid] (PMID 16098483)
- Cefotiam inhibits the reaction [SLC22A8 protein results in increased uptake of estrone sulfate] (PMID 16098483)
- SLC22A8 protein results in increased uptake of Cefotiam (PMID 16098483)
